Text mining of the figure suggests these Homo sapiens genes: HMGB1, TLR4, CD4, IL1B, CD24, FOXP3

Caption: Structure, redox states, and multifunctional roles of HMGB1: The upper half of the figure illustrates the domain architecture of HMGB1, comprising the following regions: the A box (purple), B box (orange), C box (tan), acidic tail (green), and DNA‐binding domains (connecting interdomain regions). The central panel depicts the three distinct redox states of critical cysteine residues (Cys23, Cys45, and Cys106) in HMGB1: Fully reduced state (thiol form): All cysteine residues remain reduced. Function: Nuclear DNA binding. Disulfide bond‐linked state: A disulfide bond forms between Cys23 and Cys45. Function: Extracellular pro‐inflammatory activity. Mechanism: Activates TLR4 and RAGE receptors, promoting the release of inflammatory cytokines (e.g., TNF‐α, IL‐1β) via the NF‐κB signaling pathway. Fully oxidized state: All cysteine residues are oxidized. Function: Extracellular anti‐inflammatory activity. Mechanism: Suppresses immune responses through the Siglec‐10/CD24 signaling axis. The lower half shows that HMGB1 either forms complexes with P53 or coordinates with repair proteins to promote DNA repair, whereas it inhibits transcription under conditions of p53 deficiency or dysfunction, early damage response, and HMGB1 overexpression (created with BioGDP.com)
Paper: Dualistic Roles of High Mobility Group Box 1 in Cancer and Inflammation. Wen Zeng, et al. Cancer Med. 2025 Dec;14(23). PMC12682395, F1
Pathway figure: Dualistic Roles of High Mobility Group Box 1 in Cancer and Inflammation
